NO-Releasing Nanoparticles Ameliorate Detrusor Overactivity in Transgenic Sickle Cell Mice via Restored NO/ROCK Signaling
NO-Releasing Nanoparticles Ameliorate Detrusor Overactivity in Transgenic Sickle Cell Mice via Restored NO/ROCK Signaling. Serkan Karakus, et al. J Pharmacol Exp Ther. 2020 May;373(2):214-219. PMC7160861, F4

Proposed mechanism of NO-np action on amelioration of detrusor overactivity in the SCD mouse. The molecular mechanism underlying detrusor overactivity in the SCD mouse involves the reduction in Akt/eNOS activities (reduced phosphorylation of Akt on Ser-473 and eNOS on Ser-1177) and increased RhoA/ROCK contractile pathway (increased phosphorylation of MYPT1, a regulatory subunit of MLCP, on Thr-696). NO-np treatment increases Akt/eNOS activities and decreases RhoA/ROCK activity in the SCD mouse bladder by enhancing blood flow and shear forces on the urothelium. Decreased phosphorylation of MYPT1 activates MLCP, which dephosphorylates the MLC and initiates relaxation of smooth muscles. Normalized Akt/eNOS and RhoA/ROCK activities ameliorate detrusor overactivity. MLC, myosin light chain; MLCK, myosin light chain kinase; MLCP, myosin light chain phosphatase.

Automatic matches of the figure's words to Homo sapiens gene names (unchecked): AKT1, AKT2, AKT3, RHOA, ROCK1, ROCK2, NOS3, ENO4, PRKG1, PPP1R12A, MLC1, MYLK, MYLK2, MYLK3
